Organism: Homo sapiens

Regulation collected from pathway and interaction resources:
Signalling regulators without a cited paper, each activates [this gene product]: EPHB2, MAPK1 [KEGG]
ETS1 (Protein C-ets-1) inhibits (majority of sources) or activates [this gene product] [ExTRI, RegNetwork, TRED, TRRUST, DoRothEA confidence A; PMID 9780181, 1409722]
Binding partners, no direction known: ATP2A1 [KEGG]; CCND1 [KEGG]; CTNNB1 [KEGG]; DSC1 [KEGG]; GATA4 [KEGG]; HIF1A [KEGG]; MYC [KEGG]; MYH6 [KEGG]; PLB1 [KEGG]; PLN [KEGG]; RCAN1 [KEGG]; RCN1 [KEGG]; SETD2 [KEGG]; WNT4 [KEGG]

Intercellular roles and location: cell surface, plasma membrane, plasma membrane transmembrane, receptor, transmembrane
NetPath pathways: T Cell Receptor (TCR)

Target: TRB
Identifier: P0DTU4
Protein name: T cell receptor beta chain MC.7.G5